STX5 (syntaxin 5)
Signalling relations curated in SPIKE. Organism: Homo sapiens.

Interacts with: NSF (IP) [PMID 20562859]; GOSR1 (IP) [PMID 16189514, 20562859]; RIF1 (Y2H) [PMID 17145710]; LRIF1 (Y2H) [PMID 16169070]; NSFL1C (IP) [PMID 16189514]; TP53 (IP) [PMID 16169070, 16713569]; BAG6 (IP) [PMID 16169070, 16713569]; APLP1 (IP) [PMID 16169070]; NAPSA (Y2H) [PMID 16189514]; HAP1 (IP) [PMID 16169070, 16713569]; GOSR2 (IP) [PMID 16189514]; IMMT (IP) [PMID 16169070, 16713569]; NAPA (IP) [PMID 16189514]; COPS6 (IP) [PMID 16169070]; SEC22B (IP) [PMID 16189514]